Organism: Rattus norvegicus
Specific function: Involved in the renal elimination of endogenous and exogenous organic anions. Functions as organic anion exchanger when the uptake of one molecule of organic anion is coupled with an efflux of one molecule of endogenous dicarboxylic acid (glutarate, ketoglutarate, etc). Mediates the sodium-independent uptake of 2,3-dimercapto-1-propanesulfonic acid (DMPS), 9-(2-phosphonylmethoxyethyl) guanine (PMEG), 9-(2-phosphonylmethoxyethyl) diaminopurine (PMEDAP), ochratoxin (OTA), acyclovir (ACV), 3'-azido-3-'deoxythymidine (AZT), cimetidine (CMD) and edaravone sulfate. Mediates the sodium-independent uptake of p-aminohippurate (PAH), cidofovir, adefovir, 2,4-dichloro-phenoxyacetate (2,4-D), hippurate (HA), indoleacetate (IA), indoxyl sulfate (IS) and 3-carboxy-4-methyl-5-propyl-2-furanpropionate (CMPF). PAH uptake is inhibited by p-chloromercuribenzenesulphonate (PCMBS), diethyl pyrocarbonate (DEPC), indomethacin, sulindac, diclofenac, carprofen, okadaic acid, benzothiazolylcysteine (BTC), S-chlorotrifluoroethylcysteine (CTFC), cysteine S-conjugates S-dichlorovinylcysteine (DCVC), furosemide, steviol, phorbol 12-myristate 13-acetate (PMA), calcium ionophore A23187, benzylpenicillin, bumetamide, losartan, phenol red, urate and alpha-ketoglutarate (By similarity). PAH uptake is inhibited by glutarate and probenecid.
Domains: Sugar_tr (PF00083)

## Associated metabolites
Phorbol 12-myristate 13-acetate; 2,3-Dimercapto-1-propanesulfonic acid; Edaravone; Calcium ionophore

## Gene Ontology
Biological process: response to methotrexate; alpha-ketoglutarate transport; anion transport; renal tubular secretion; organic anion transport; sodium-independent organic anion transport
Cellular component: protein-containing complex; caveola; basolateral plasma membrane; integral to plasma membrane; plasma membrane
Molecular function: sodium-independent organic anion transmembrane transporter activity; inorganic anion exchanger activity; anion:anion antiporter activity; organic anion transmembrane transporter activity; chloride ion binding; identical protein binding

## References
PMID 15489334, PMID 10462545, PMID 15846473, PMID 9228014, PMID 9374486, PMID 16338963, PMID 17245393

Protein: Solute carrier family 22 member 6 (gene SLC22A6, UniProt O35956, HMDBP12183); also called Organic anion transporter 1, renal organic anion transporter 1, rOAT1, rROAT1